C1b-C2b:*-*:C1b+C1c-C2b+C1c; C1b-C2b:*-*:C1b+C2c-C2b+C2c
KEGG reaction class RC01970 (atom-type changes at the reaction centre, the different atoms and the matched atoms)

Substrate-product pairs:
  Ergosta-5,7,22,24(28)-tetraen-3beta-ol / 5-Dehydroepisterol
  Dihydroisopentenyldehydrorhodopin / Isopentenyldehydrorhodopin
  Dihydrobisanhydrobacterioruberin / Bisanhydrobacterioruberin

Reactions:
  5-Dehydroepisterol + NADPH + H+ + Oxygen <=> Ergosta-5,7,22,24(28)-tetraen-3beta-ol + NADP+ + 2 H2O (R07506)
  Dihydroisopentenyldehydrorhodopin + Acceptor <=> Isopentenyldehydrorhodopin + Reduced acceptor (R12708)
  Dihydrobisanhydrobacterioruberin + Acceptor <=> Bisanhydrobacterioruberin + Reduced acceptor (R12709)

Pathways:
  Steroid biosynthesis (rn00100)
  Carotenoid biosynthesis (rn00906)
  Metabolic pathways (rn01100)
  Biosynthesis of secondary metabolites (rn01110)

Orthologs:
  sterol 22-desaturase [EC:1.14.19.41] (K09831)
  1-hydroxy-2-isopentenylcarotenoid 3,4-desaturase [EC:1.3.99.37] (K20611)
